# taurocyamine kinase
EC 2.7.3.4
Class: Transferases > Transferring phosphorus-containing groups > Phosphotransferases with a nitrogenous group as acceptor
Systematic name: ATP:taurocyamine N-phosphotransferase
Also called: taurocyamine phosphotransferase; ATP:taurocyamine phosphotransferase

## Reaction
ATP + taurocyamine = ADP + N-phosphotaurocyamine

## Reactions in KEGG
ATP + Taurocyamine <=> ADP + N-Phosphotaurocyamine (R03785)

## Substrates
ATP; taurocyamine

## Products
ADP; N-phosphotaurocyamine

## Pathways
Taurine and hypotaurine metabolism (map00430)

## History
EC 2.7.3.4 created 1965

## References
HOBSON GE and REES KR. The annelid phosphokinases. Biochem J 65:305-7 (1957) PMID:13403909
Kassab R et al. [ATP:taurocyamine and ATP:lombricine phosphotransferases. Purification and study of SH groups] Biochim Biophys Acta 99:397-405 (1965) PMID:5840960
NGUYEN VAN THOAI. [Taurocyamine and glycocyamine phosphokinases]. Bull Soc Chim Biol (Paris) 39:197-208 (1957) PMID:13426712
NGUYENVAN THOAI et al. [HYPOTAUROCYAMINE PHOSPHOKINASE. COMPARISON WITH TAUROCYAMINE PHOSPHOKINASE]. Biochim Biophys Acta 73:437-44 (1963) PMID:14068521
